# diphosphate-purine nucleoside kinase
EC 2.7.1.143
Class: Transferases > Transferring phosphorus-containing groups > Phosphotransferases with an alcohol group as acceptor
Systematic name: diphosphate:purine nucleoside phosphotransferase
Also called: pyrophosphate-purine nucleoside kinase

## Reaction
diphosphate + a purine nucleoside = phosphate + a purine mononucleotide

## Reactions in KEGG
Diphosphate + N-D-Ribosylpurine <=> Orthophosphate + Purine mononucleotide (R03699)

## Substrates
diphosphate; purine nucleoside

## Products
phosphate; purine mononucleotide

## Comment
The enzyme from the Acholeplasma class of Mollicutes catalyses the conversion of adenosine, guanosine and inosine to AMP, GMP and IMP. ATP cannot substitute for diphosphate as a substrate.

## History
EC 2.7.1.143 created 1999

## References
Tryon VV and Pollack D. Purine metabolism in Acholeplasma laidlawii B: novel PPi-dependent nucleoside kinase activity. J Bacteriol 159:265-70 (1984) PMID:6330034
Tryon VV and Pollack JD. Distinctions in Mollicutes purine metabolism: pyrophosphate-dependent nucleoside kinase and dependence on guanylate salvage. Int J Systematic Bacteriol 35:497-501 (1985)
